# The Cyclo-Oligo-(1 6)-beta-D-Glucosamine-based Artificial Anion Channel (COGAAC) Family (TC 1.D.171)

Transporter Classification Database family. Class 1: Channels/Pores; subclass 1.D: Non-Ribosomally Synthesized Channels.

The Cyclo-Oligo-(1 6)-beta-D-Glucosamine-based Artificial Anion Channel (COGAAC) Family Unimolecular ion channels have been designed by functionalizing a new type of cyclic oligosaccharides, cyclo-oligo-(1 → 6)-β-d-glucosamines, with pentabutylene glycol chains. Their ion transporting activity was tuned by varying oligomericity. A halide selectivity sequence, Cl- > Br- > I-, was transported (Saha et al. 2014). Hydrophobic tails of 3 different sizes were synthesized and coupled with each glucosamine scaffold through the amide linkage to obtain 18 derivatives. The ion-transport activity increased from di- to tetrameric glucosamine macrocycles, but decreased further when flexible pentameric glucosamine was introduced. The ion-transport activity also increased with increasing length of attached linkers. For a fixed length of linkers, the transport activity decreased when the number of such tails was reduced. All glycoconjugates displayed a uniform anion-selectivity sequence: Cl- >Br- >I-. From theoretical studies, hydrogen bonding between the macrocycle backbone and the anion bridged through water molecules was observed (Roy et al. 2015).